References for The Triphenylphosphonium Cation-Tocopheryl (TPP) Polyethylene Glycol Succinate (TPGS) conjugate (TPP-TPGS) Family (TC 2.B.50)
============================================================

Singh, Y., K.K.D.R. Viswanadham, V.K. Pawar, J. Meher, A.K. Jajoriya, A. Omer, S. Jaiswal, J. Dewangan, H.K. Bora, P. Singh, S.K. Rath, J. Lal, D.P. Mishra, and M.K. Chourasia. (2019). Induction of Mitochondrial Cell Death and Reversal of Anticancer Drug Resistance via Nanocarriers Composed of a Triphenylphosphonium Derivative of Tocopheryl Polyethylene Glycol Succinate. Mol Pharm 16: 3744-3759.